icajine
Homo sapiens, Comparative Toxicogenomics Database, MeSH C438914

Interactions in context:
- icajine binds to and results in decreased activity of SCN5A protein (PMID 21616062)
